Olfr1131 (MGI:MGI:3030965)
GO-CAM causal activity model. Organism: Mus musculus.

Annotated activities:
- Or5w11 acts causally upstream of or within sensory perception of smell [sequence alignment: PMID 14611657]
- Or5w11 acts causally upstream of or within G protein-coupled receptor signaling pathway [sequence alignment: PMID 14611657]
- Or5w11 has olfactory receptor activity [sequence alignment: PMID 14611657]
Other statements:
- Or5w11 (located in membrane) [sequence alignment: PMID 14611657]